MNXR160012: Long O-antigen consisting of 25 repeat units group O:52 to lipopolysaccharide ligase

Reaction: Periplasmic lipopolysaccharide group O:52 with a long O antigen polysaccharide (MNXM1092159) + undecaprenyl diphosphate (MNXM1364680) = Periplasmic O antigen group O:52 polysaccharide with a long chain length (25 repeat units) (MNXM1092367) + Core oligosaccharide lipid A (MNXM47647)
Not balanced or not checked.

The same reaction in each source database:
- BiGG OA52LL (Long O-antigen consisting of 25 repeat units group O:52 to lipopolysaccharide ligase): H+ + Undecaprenyl diphosphate + Periplasmic lipopolysaccharide group O:52 with a long O antigen polysaccharide = Core oligosaccharide lipid A + Periplasmic O antigen group O:52 polysaccharide with a long chain length (25 repeat units)
